microRNA: dre-miR-430c-3p
Species: Danio rerio
Database: miRTarBase
Content: experimentally tested microRNA to target interactions; genes are those of the organism named

Repressed targets with strong evidence (1):
- lft2 (lefty2): GFP reporter assay (site ACUCCCCAAAUCCCCACUGAGCACUUG, ACUCCCCAAAUCCCCACUGAGGUCUUG); PMID 17761850
